Dimethylallyl diphosphate biosynthesis in Actinobacillus pleuropneumoniae serotype 7 (strain AP76)

Class: Isoprenoid biosynthesis

Sub-pathway: dimethylallyl diphosphate from (2E)-4-hydroxy-3-methylbutenyl diphosphate
Step 1 of 1: 4-hydroxy-3-methylbut-2-enyl diphosphate reductase, gene ispH (APP7_1580), UniProt B3GYK1, EC 1.17.7.4
  isopentenyl diphosphate + 2 oxidized [2Fe-2S]-[ferredoxin] + H2O = (2E)-4-hydroxy-3-methylbut-2-enyl diphosphate + 2 reduced [2Fe-2S]-[ferredoxin] + 2 H(+) [RHEA:24488]
  dimethylallyl diphosphate + 2 oxidized [2Fe-2S]-[ferredoxin] + H2O = (2E)-4-hydroxy-3-methylbut-2-enyl diphosphate + 2 reduced [2Fe-2S]-[ferredoxin] + 2 H(+) [RHEA:24825]
  Cofactors: [4Fe-4S] cluster
  Function: Catalyzes the conversion of 1-hydroxy-2-methyl-2-(E)-butenyl 4-diphosphate (HMBPP) into a mixture of isopentenyl diphosphate (IPP) and dimethylallyl diphosphate (DMAPP). Acts in the terminal step of the DOXP/MEP pathway for isoprenoid precursor biosynthesis.
  Evidence for the pathway: by sequence model
